Reaction catalysed:
- (S)-2-ureidoglycine + carbamoyl phosphate = allantoate + phosphate + H(+)
Rhea reactions: (S)-2-ureidoglycine + carbamoyl phosphate = allantoate + phosphate + H(+) (RHEA:69388)
Pathways recorded on its proteins:
- Purine metabolism (1)

Swiss-Prot proteins (1 in 1 organisms):
- Rubrobacter xylanophilus (strain DSM 9941 / JCM 11954 / NBRC 16129 / PRD-1): Rxyl_2847 (Q1AS69)

This is EC 2.1.3.16, ureidoglycine carbamoyltransferase.
Other names: UGTCase
Class: Transferases (EC 2.-.-.-) > Transferring one-carbon groups (EC 2.1.-.-) > Carboxy- and carbamoyltransferases (EC 2.1.3.-)
Comments:
- The enzyme, characterized from the bacterium Rubrobacter xylanophilus, is involved in a purine degradation pathway.
